MNXR151812: sepiapterin aminohydrolase

Reaction: L-sepiapterin + H(+) + H2O = NH4(+) + (S)-xanthopterin-B2
Mass and charge balanced.
EC numbers: 3.5.4.11 (pterin deaminase); 3.5.4.24 (sepiapterin deaminase)

The same reaction in each source database:
- KEGG R02974 (sepiapterin aminohydrolase): Sepiapterin + H2O <=> Xanthopterin-B2 + Ammonia
- Rhea 14025: L-sepiapterin + H2O + H(+) = (S)-xanthopterin-B2 + NH4(+)
- SABIO-RK 2828: H2O + Sepiapterin = NH3 + Xanthopterin-B2
